A KEGG ortholog group

Reactions catalysed
* S-Adenosyl-L-methionine + 8-Demethyl-8-alpha-L-rhamnosyltetracenomycin C <=> S-Adenosyl-L-homocysteine + 8-Demethyl-8-(2-O-methyl-alpha-L-rhamnosyl)tetracenomycin C (R10956)

Pathways
* Biosynthesis of type II polyketide products (map01057)
* Metabolic pathways (map01100)
* Biosynthesis of secondary metabolites (map01110)

Modules
* Elloramycin biosynthesis, 8-demethyltetracenomycin C => elloramycin A (M00784)

Functional classification
* KEGG Orthology (KO) > Brite Hierarchies > Protein families: metabolism > Polyketide biosynthesis proteins
* Enzymes > 2. Transferases > 2.1  Transferring one-carbon groups > 2.1.1  Methyltransferases > 2.1.1.305  this ortholog
* Polyketide biosynthesis proteins > Polyketide tailoring proteins > Methylase

This ortholog is 8-demethyl-8-alpha-L-rhamnosyltetracenomycin-C 2'-O-methyltransferase.
KEGG ortholog K19567
Symbol: elmMI
EC: 2.1.1.305

References
* Patallo EP et al. Deoxysugar methylation during biosynthesis of the antitumor polyketide elloramycin by Streptomyces olivaceus. Characterization of three methyltransferase genes. J Biol Chem 276:18765-74 (2001) doi:10.1074/jbc.M101225200
